Pathway figure: ROS-Influenced Regulatory Cross-Talk With Wnt Signaling Pathway During Perinatal Development
Paper: ROS-Influenced Regulatory Cross-Talk With Wnt Signaling Pathway During Perinatal Development. Sharmistha Chatterjee, et al. Front Mol Biosci. 2022;9:889719. PMC9061994, F2
Text mining of the figure suggests these Homo sapiens genes: WNT1, WNT2, WNT2B, WNT3, WNT3A, WNT4, WNT6, WNT7A, WNT7B, WNT8A, WNT8B, WNT9A, WNT9B, WNT10A, WNT10B, WNT11, WNT16, WNT5A, WNT5B, HNF4A, DVL1, DVL1P1, DVL2, DVL3, GSK3B, AXIN1, AXIN2, RPSA, LRP1, PTPRA, MVP, CSNK1A1, KRT1, CSNK1A1L, APC, PROC

Caption: Schematic diagram of the ROS signalling cascade in operation via different modes and pathways.
